Thiamine diphosphate biosynthesis in Lactococcus lactis subsp. cremoris (strain SK11)

Class: Cofactor biosynthesis

Sub-pathway: 4-methyl-5-(2-phosphoethyl)-thiazole from 5-(2-hydroxyethyl)-4-methylthiazole
Step 1 of 1: Hydroxyethylthiazole kinase, gene thiM (LACR_1377), UniProt Q02YS4, EC 2.7.1.50
  5-(2-hydroxyethyl)-4-methylthiazole + ATP = 4-methyl-5-(2-phosphooxyethyl)-thiazole + ADP + H(+) [RHEA:24212]
  Cofactors: Mg(2+)
  Function: Catalyzes the phosphorylation of the hydroxyl group of 4-methyl-5-beta-hydroxyethylthiazole (THZ).
  Evidence for the pathway: by sequence model

Sub-pathway: thiamine phosphate from 4-amino-2-methyl-5-diphosphomethylpyrimidine and 4-methyl-5-(2-phosphoethyl)-thiazole
Step 1 of 1: Thiamine-phosphate synthase, gene thiE (LACR_1375), UniProt Q02YS6, EC 2.5.1.3
  2-[(2R,5Z)-2-carboxy-4-methylthiazol-5(2H)-ylidene]ethyl phosphate + 4-amino-2-methyl-5-(diphosphooxymethyl)pyrimidine + 2 H(+) = thiamine phosphate + CO2 + diphosphate [RHEA:47844]
  2-(2-carboxy-4-methylthiazol-5-yl)ethyl phosphate + 4-amino-2-methyl-5-(diphosphooxymethyl)pyrimidine + 2 H(+) = thiamine phosphate + CO2 + diphosphate [RHEA:47848]
  4-methyl-5-(2-phosphooxyethyl)-thiazole + 4-amino-2-methyl-5-(diphosphooxymethyl)pyrimidine + H(+) = thiamine phosphate + diphosphate [RHEA:22328]
  Cofactors: Mg(2+)
  Function: Condenses 4-methyl-5-(beta-hydroxyethyl)thiazole monophosphate (THZ-P) and 2-methyl-4-amino-5-hydroxymethyl pyrimidine pyrophosphate (HMP-PP) to form thiamine monophosphate (TMP).
  Evidence for the pathway: by sequence model
